C1a-C1b:*-S2a:C1b-C1b; C5a-C1c:O5a+*-*+N1a:C1b+C6a-C1b+C6a
KEGG reaction class RC00348 (atom-type changes at the reaction centre, the different atoms and the matched atoms)

[Substrate-product pairs]
  L-Methionine / 2-Oxobutanoate
  2-Oxobutanoate / L-Cystathionine

[Reactions]
  L-Methionine + H2O <=> Methanethiol + Ammonia + 2-Oxobutanoate (R00654)
  L-Cystathionine + H2O <=> L-Cysteine + Ammonia + 2-Oxobutanoate (R01001)

[Pathways]
  Cysteine and methionine metabolism (rn00270)
  Metabolic pathways (rn01100)

[Orthologs]
  cystathionine gamma-lyase [EC:4.4.1.1] (K01758)
  methionine-gamma-lyase [EC:4.4.1.11] (K01761)
  cystathionine gamma-lyase / homocysteine desulfhydrase [EC:4.4.1.1 4.4.1.2] (K17217)
